MBOAT7 (Homo sapiens): relations recorded in Recon X
Pathway Commons derived these pairs by rule from the database's reactions. Any PMIDs belong to those reactions, and may not test the pair.

MBOAT7 catalyses a step that follows the step catalysed by ACAA2 [PMID 6361812, 8132483, 14598172, 20195903, 20490924]; ACADM [PMID 6361812, 8132483, 14598172, 20195903, 20490924]; ACSM1 [PMID 3297476, 6361812, 8132483, 11470804, 14598172]; BBOX1 [PMID 6361812, 8132483, 9753662, 14598172]; CPT1A [PMID 44, 3955080, 6361812, 7551818, 7977144, 8132483 and 31 more]; CPT1B [PMID 44, 3955080, 6361812, 7551818, 7977144, 8132483 and 31 more]; CPT1C [PMID 44, 3955080, 6361812, 7551818, 7977144, 8132483 and 31 more]; CPT2 [PMID 44, 3955080, 6361812, 7551818, 7977144, 8132483 and 31 more]; ECHS1 [PMID 6361812, 8132483, 14598172, 20195903, 20490924]; HADH [PMID 6361812, 8132483, 14598172, 20195903, 20490924]; IDH1 [PMID 1735445, 1988962, 2355017, 6361812, 7892212, 8132483 and 1 more]; IDH2 [PMID 1735445, 1988962, 2355017, 6361812, 7892212, 8132483 and 1 more]; SLC22A5 [PMID 6361812, 8132483, 9933568, 12827517, 12883891, 14598172]; SLC25A20 [PMID 6361812, 8132483, 14598172].
MBOAT7 catalyses a step that precedes the step catalysed by CPT1A [PMID 6361812, 8132483, 9691089, 14598172, 18175080, 20591710]; CPT1B [PMID 6361812, 8132483, 9344464, 14598172, 18175080, 20591710]; CPT1C [PMID 6361812, 8132483, 14598172, 18175080, 20591710]; CPT2 [PMID 1528846, 6361812, 8132483, 14598172, 18175080, 20591710]; CRAT [PMID 3759988, 6361812, 8132483, 11257506, 14598172]; SLC25A20 [PMID 6361812, 8132483, 14598172]; SPR [PMID 1735445, 1988962, 2355017, 6361812, 7892212, 8132483 and 1 more].
MBOAT7 controls transport of the chemical (R)-carnitine [PMID 6361812, 8132483, 14598172]; butyryl-CoA(4-) [PMID 6361812, 8132483, 14598172].